SOSS2 complex
Organism: Homo sapiens
Complex Portal accession: CPX-614
Also called: sensor of ssDNA; IMS2; INTS3-NABP1-C9orf80 complex; INTS3-NABP1-SSBIP1 complex; SOSSA-SOSSB2-SOSSC complex
Assembly: Heterotrimer

A double-stranded DNA break repair complex that senses single-stranded DNA (ssDNA) and promotes repair of DNA double-strand breaks (DSBs). The binding affinity for ssDNA becomes more significant the longer the ssDNA fragment is. Influences diverse endpoints in the cellular DNA damage response including cell-cycle checkpoint activation (G2/M), homologous recombination-dependent repair of DSBs, ATM-dependent signaling pathways and maintenance of genomic stability. The SOSSA (INT3) subunit promotes nuclear localization of the complex.

Properties: SOSSB2 binds to the ssDNA through a surface that is distinct from the SOSSA binding interface.

Gene Ontology: nucleus (GO:0005634); double-strand break repair via homologous recombination (GO:0000724); single-stranded DNA binding (GO:0003697); mitotic G2/M transition checkpoint (GO:0044818); SOSS complex (GO:0070876)

Components:
- INTS3 (Integrator complex subunit 3, UniProt Q68E01), 1 copy
- NABP1 (SOSS complex subunit B2, UniProt Q96AH0), 1 copy
- INIP (SOSS complex subunit C, UniProt Q9NRY2), 1 copy

hu.MAP: huMAP3_07821.1
Evidence: physical interaction evidence used in manual assertion (ECO:0000353); intact:EBI-12506777
References: PMID 24630995, PMID 19683501, PMID 19605351